Biosynthesis of amino acids - Dolosigranulum pigrum in Dolosigranulum pigrum
Subsystem of iDPM21RW: Model of Dolosigranulum pigrum 83VPs KB5 (BioModels MODEL2012220003), a genome-scale metabolic model of Dolosigranulum pigrum. It holds 40 reactions and 31 genes.

1. Acetylornithine deacetylase (ACODA_1), EC 3.5.1.14, 3.5.1.16
   N2-Acetyl-L-ornithine + H2O -> Acetate + L Ornithine  (cytosol)
   Genes: WP_143333712.1
   Rhea 15943, 15944; KEGG R00669; MetaNetX MNXR95377

2. Ornithine transacetylase (ORNTAC_1), EC 2.3.1.35
   N2-Acetyl-L-ornithine + L-Glutamate <-> N-Acetyl-L-glutamate + L Ornithine  (cytosol)
   Rhea 15349, 15350; KEGG R02282; MetaNetX MNXR102221

3. Ornithine transacetylase (ORNTAC), EC 2.3.1.35
   N2-Acetyl-L-ornithine + L-Glutamate <-> N-Acetyl-L-glutamate + Ornithine  (cytosol)
   Genes: WP_143333771.1
   Rhea 15349, 15350; KEGG R02282; MetaNetX MNXR102221

4. Ornithine carbamoyltransferase (OCBT), EC 2.1.3.3
   Carbamoyl phosphate + Ornithine <-> L-Citrulline + H+ + Phosphate  (cytosol)
   Genes: WP_143333110.1
   Rhea 19513, 19516; KEGG R01398; MetaNetX MNXR102137

5. S-adenosylhomocysteine nucleosidase (AHCYSNS), EC 3.2.2.9
   S-Adenosyl-L-homocysteine + H2O -> Adenine + S-Ribosyl-L-homocysteine  (cytosol)
   Genes: WP_143333536.1
   Rhea 17805, 17807; KEGG R00194; MetaNetX MNXR95625

6. S-ribosylhomocysteine cleavage enzyme (RHCCE), EC 4.4.1.21
   S-Ribosyl-L-homocysteine -> 4,5-dihydroxy-2,3-pentanedione + L-Homocysteine  (cytosol)
   Genes: WP_112787685.1 or WP_016648167.1
   Rhea 17753, 17755; KEGG R01291; MetaNetX MNXR104026

7. Methionine synthase (METS), EC 2.1.1.13
   5-Methyltetrahydrofolate + L-Homocysteine -> H+ + L-Methionine + 5,6,7,8-Tetrahydrofolate  (cytosol)
   Genes: WP_143333157.1
   Rhea 11174, 11175; KEGG R00946; MetaNetX MNXR101481

8. Methionine adenosyltransferase (METAT), EC 2.5.1.6
   ATP + H2O + L-Methionine -> S-Adenosyl-L-methionine + Phosphate + Diphosphate  (cytosol)
   Genes: WP_143333267.1
   Rhea 21083, 21080; KEGG R00177; MetaNetX MNXR101407

9. Glycine hydroxymethyltransferase, reversible (GHMT2r), EC 2.1.2.1
   L-Serine + 5,6,7,8-Tetrahydrofolate <-> Glycine + H2O + 5,10-Methylenetetrahydrofolate  (cytosol)
   Genes: WP_143333505.1
   Rhea 15481, 15482; KEGG R00945; MetaNetX MNXR100142

10. Methionine synthase (METS_1), EC 2.1.1.13
   5-Methyltetrahydrofolate + L-Homocysteine -> L-Methionine + 5,6,7,8-Tetrahydrofolate  (cytosol)
   Genes: WP_143333157.1
   Rhea 11174, 11175; KEGG R00946; MetaNetX MNXR101481

11. Aspartate 4-decarboxylase (ASP4DC), EC 4.1.1.12
   L-Aspartate + H+ -> L-Alanine + CO2  (cytosol)
   Genes: WP_111973703.1
   Rhea 12624, 12623; KEGG R00397; MetaNetX MNXR96078

12. Enolase (ENO), EC 4.2.1.11
   D-Glycerate 2-phosphate <-> H2O + Phosphoenolpyruvate  (cytosol)
   Genes: WP_004634487.1
   Rhea 10166, 10167; KEGG R00658; MetaNetX MNXR97932

13. 3-phosphoshikimate 1-carboxyvinyltransferase (PSCVT), EC 2.5.1.19
   Phosphoenolpyruvate + Shikimate 5-phosphate <-> 5-O-(1-Carboxyvinyl)-3-phosphoshikimate + Phosphate  (cytosol)
   Rhea 21257, 21256; KEGG R03460; MetaNetX MNXR103226

14. Chorismate synthase (CHORS), EC 4.2.3.5
   5-O-(1-Carboxyvinyl)-3-phosphoshikimate -> Chorismate + Phosphate  (cytosol)
   Rhea 21021, 21022; KEGG R01714; MetaNetX MNXR96709

15. Chorismate mutase (CHORM), EC 5.4.99.5
   Chorismate -> Prephenate  (cytosol)
   Rhea 13900, 13899; KEGG R01715; MetaNetX MNXR96708

16. Prephenate dehydratase (PPNDH), EC 4.2.1.51, 4.2.1.91
   H+ + Prephenate -> CO2 + H2O + Phenylpyruvate  (cytosol)
   KEGG R01373; MetaNetX MNXR103123

17. Phenylalanine transaminase (PHETA1), EC 2.6.1.42, 2.6.1.1, 2.6.1.57, 2.6.1.58, 2.6.1.5, 2.6.1.9
   2-Oxoglutarate + L-Phenylalanine <-> L-Glutamate + Phenylpyruvate  (cytosol)
   KEGG R00694; MetaNetX MNXR102631

18. N-acetylglutamate synthase (ACGS), EC 2.3.1.1
   Acetyl-CoA + L-Glutamate -> N-Acetyl-L-glutamate + Coenzyme A + H+  (cytosol)
   Rhea 24295, 24293; KEGG R00259; MetaNetX MNXR95259

19. Glutamine synthetase (GLNS), EC 6.3.1.2
   ATP + L-Glutamate + Ammonium -> ADP + L-Glutamine + H+ + Phosphate  (cytosol)
   Genes: WP_111951993.1
   Rhea 16170, 16172; KEGG R00253; MetaNetX MNXR100024

20. Asparagine synthase (glutamine-hydrolysing) (ASNS1), EC 6.3.5.4
   L-Aspartate + ATP + L-Glutamine + H2O -> AMP + L-Asparagine + L-Glutamate + H+ + Diphosphate  (cytosol)
   Genes: WP_143333465.1
   Rhea 12231, 12230; KEGG R00578; MetaNetX MNXR96059

21. Isoleucine transaminase (ILETA), EC 2.6.1.42
   2-Oxoglutarate + L-Isoleucine <-> (S)-3-Methyl-2-oxopentanoate + L-Glutamate  (cytosol)
   Genes: WP_143333687.1
   Rhea 24804, 24802; KEGG R02199; MetaNetX MNXR96228

22. Leucine transaminase (LEUTA), EC 2.6.1.42, 2.6.1.67, 2.6.1.6
   2-Oxoglutarate + L-Leucine <-> 4-Methyl-2-oxopentanoate + L-Glutamate  (cytosol)
   Genes: WP_143333687.1
   Rhea 18321, 18324; KEGG R01090; MetaNetX MNXR96229

23. Succinyldiaminopimelate transaminase (SDPTA), EC 2.6.1.17
   2-Oxoglutarate + N-Succinyl-LL-2,6-diaminoheptanedioate <-> L-Glutamate + N-Succinyl-2-L-amino-6-oxoheptanedioate  (cytosol)
   Rhea 11960, 11963; KEGG R04475; MetaNetX MNXR104301

24. Valine transaminase (VALTA), EC 2.6.1.42, 2.6.1.6
   2-Oxoglutarate + L-Valine <-> 3-Methyl-2-oxobutanoate + L-Glutamate  (cytosol)
   Genes: WP_143333687.1
   Rhea 24815, 24816; KEGG R01214; MetaNetX MNXR96230

25. Pyruvate kinase (PYK), EC 2.7.1.40
   ADP + H+ + Phosphoenolpyruvate -> ATP + Pyruvate  (cytosol)
   Genes: WP_004635767.1
   Rhea 18160, 18159; KEGG R00200; MetaNetX MNXR103371

26. Pyruvate carboxylase (PC), EC 6.4.1.1
   ATP + Bicarbonate + Pyruvate -> ADP + H+ + Oxaloacetate + Phosphate  (cytosol)
   Genes: WP_143333872.1
   Rhea 20846, 20847; KEGG R00344; MetaNetX MNXR102391

27. Homoserine O-succinyltransferase (HSST), EC 2.3.1.46
   L-Homoserine + Succinyl-CoA -> Coenzyme A + O-Succinyl-L-homoserine  (cytosol)
   Genes: WP_143333006.1
   Rhea 22011, 22010; KEGG R01777; MetaNetX MNXR100741

28. Phosphoglycerate mutase (PGM), EC 5.4.2.11, 5.4.2.1, 5.4.2.12
   D-Glycerate 2-phosphate <-> 3-Phospho-D-glycerate  (cytosol)
   Genes: WP_111949258.1
   Rhea 15901, 15902; KEGG R01518; MetaNetX MNXR102547

29. Phosphoglycerate kinase (PGK), EC 2.7.2.3
   3-Phospho-D-glycerate + ATP <-> 3-Phospho-D-glyceroyl phosphate + ADP  (cytosol)
   Genes: WP_077862160.1
   Rhea 14801, 14802; KEGG R01512; MetaNetX MNXR102538

30. Glyceraldehyde-3-phosphate dehydrogenase (GAPD), EC 1.2.1.59, 1.2.1.12
   Glyceraldehyde 3-phosphate + Nicotinamide adenine dinucleotide + Phosphate <-> 3-Phospho-D-glyceroyl phosphate + H+ + Nicotinamide adenine dinucleotide - reduced  (cytosol)
   Genes: WP_004634496.1
   Rhea 10302, 10303; KEGG R01061; MetaNetX MNXR100040

31. Ribulose 5-phosphate 3-epimerase (RPE), EC 5.1.3.1
   D-Ribulose 5-phosphate <-> D-Xylulose 5-phosphate  (cytosol)
   Genes: WP_143333289.1
   Rhea 13680, 13679; KEGG R01529; MetaNetX MNXR104083

32. Transketolase (TKT2), EC 2.2.1.1
   D-Erythrose 4-phosphate + D-Xylulose 5-phosphate <-> D-Fructose 6-phosphate + Glyceraldehyde 3-phosphate  (cytosol)
   Genes: WP_143333540.1
   Rhea 27629, 27628; KEGG R01830; MetaNetX MNXR104869

33. Transaldolase (TALA), EC 2.2.1.2
   Glyceraldehyde 3-phosphate + Sedoheptulose 7-phosphate <-> D-Erythrose 4-phosphate + D-Fructose 6-phosphate  (cytosol)
   Genes: WP_112788900.1 or WP_143333124.1
   Rhea 17054, 17053; KEGG R01827; MetaNetX MNXR104715

34. Triose-phosphate isomerase (TPI), EC 5.3.1.1
   Dihydroxyacetone phosphate <-> Glyceraldehyde 3-phosphate  (cytosol)
   Genes: WP_077863339.1 or WP_143333117.1
   Rhea 18585, 18588; KEGG R01015; MetaNetX MNXR104918

35. Succinyl-diaminopimelate desuccinylase (SDPDS), EC 3.5.1.18
   H2O + N-Succinyl-LL-2,6-diaminoheptanedioate -> LL-2,6-Diaminoheptanedioate + Succinate  (cytosol)
   Genes: WP_112767330.1 or WP_112788291.1 or WP_143333111.1
   Rhea 22609, 22608; KEGG R02734; MetaNetX MNXR104300

36. Serine O-acetyltransferase (SERAT), EC 2.3.1.30
   Acetyl-CoA + L-Serine <-> O-Acetyl-L-serine + Coenzyme A  (cytosol)
   Genes: WP_077862601.1
   Rhea 24563, 24561; KEGG R00586; MetaNetX MNXR104275

37. O-acetyl-L-serine sulfhydrylase (SLCYSS), EC 2.5.1.47
   O-Acetyl-L-serine + Thiosulfate -> Acetate + S-Sulfo-L-cysteine  (cytosol)
   Genes: WP_143333138.1
   Rhea 30891, 30894; KEGG R03132; MetaNetX MNXR95415

38. Shikimate kinase (SHKK), EC 2.7.1.71
   ATP + Shikimate -> ADP + H+ + Shikimate 5-phosphate  (cytosol)
   Rhea 13124, 13123; KEGG R02412; MetaNetX MNXR104379

39. Tetrahydrodipicolinate succinylase (THDPS), EC 2.3.1.117
   H2O + Succinyl-CoA + 2,3,4,5-Tetrahydrodipicolinate -> Coenzyme A + N-Succinyl-2-L-amino-6-oxoheptanedioate  (cytosol)
   Rhea 17326, 17325; KEGG R04365; MetaNetX MNXR104806

40. L-threonine deaminase (THRD_L), EC 4.3.1.19
   L-Threonine -> 2-Oxobutanoate + Ammonium  (cytosol)
   Rhea 22111, 22110; KEGG R00996; MetaNetX MNXR104714